Pathway figure: Representative core M3 structures that are dependent on multiple initial activities based in the ER
Paper: Mammalian O-Mannosylation Pathway: Glycan Structures, Enzymes, and Protein Substrates. Jeremy L. Praissman, et al. Biochemistry. 2014 May 20;53(19):3066-3078. PMC4033628, Figure 3
Text mining of the figure suggests these Homo sapiens genes: POMT1, POMT2, POMGNT2, B3GALNT2, POMK, LARGE2

Caption: Synthesis of representative core M3 structures that are dependent on multiple initial activities based in the ER. Evidence suggests that phosphorylation of position 6 of O-mannose that is dependent on β1,4-GlcNAc extension precludes β1,2-GlcNAc addition in the Golgi. Core M3 is the only core known to be modified with the α-DG functional glycan structure. Various steps as well as the structures ultimately built have not been fully elucidated. See Figure for the monosaccharide code legend.
